Pathway figure: Computational structure prediction provides a plausible mechanism for electron transfer by the outer membrane protein Cyc2 from Acidithiobacillus ferrooxidans
Paper: Computational structure prediction provides a plausible mechanism for electron transfer by the outer membrane protein Cyc2 from Acidithiobacillus ferrooxidans . Virginia Jiang, et al. Protein Sci. 2021 Aug;30(8):1640-1652. PMC8284587, F1

Caption: Overview of metal oxidation by Acidithiobacillus ferrooxidans. (a). Overview of A. ferrooxidans metabolism when growing on ores containing sulfide minerals such as chalcopyrite (CuFeS2). The bacterium oxidizes iron and reduced sulfur compounds, resulting in the solubilization of copper or other commercially valuable metal targets. Carbon dioxide is fixed via the Calvin cycle to 3‐phosphoglycerate (PGA). (b). Diagram of the electron transfer pathway used for extracellular iron oxidation. Electrons are transferred from the extracellular matrix, through the outer membrane (Cyc2), the periplasmic space (Rus and Cyc1) to coxABCD in the inner membrane. This is a simplified model of the downhill electron transfer pathway, as other periplasmic proteins may also be involved in this process. Under some conditions, electron transfer can be reversed, and iron reduction can also occur
